Major intracellular signal transduction pathways for CRF1 and CRF2 receptors
Role of CRF Receptor Signaling in Stress Vulnerability, Anxiety, and Depression. Richard L. Hauger, et al. Ann N Y Acad Sci. ;1179:120-143. PMC3115623, Figure 5

Major intracellular signal transduction pathways for CRF1 and CRF2 receptors. While the dominant mode of signaling for both CRF receptors signaling is Gs-coupled AC-PKA cascade, they may also signal via the PLC-PKC and ERK-MAPK cascades. CRF receptor AC-PKA signaling is stringently regulated by GRK- and arrestin-mediated homologous desensitization. Although the mechanisms regulating CRF receptor ERK-MAPK signaling are not yet fully understood, this pathway may potentiate BDNF-stimulated TrkB receptor function. (In color in Annals online.)

Text mining of the figure suggests these Homo sapiens genes: BDNF, SRC, GRB2
